Hypoxia-Induced Changes in the Bioactivity of Cytotrophoblast-Derived Exosomes
Hypoxia-Induced Changes in the Bioactivity of Cytotrophoblast-Derived Exosomes. Carlos Salomon, et al. PLoS One. 2013;8(11):e79636. PMC3823597, Figure 7

Unique proteins identified in exosomes isolated from cytotrophoblast cells exposed to 1% oxygen were submitted to IPA network analysis. Green: signaling involving in cellular movement.

Automatic matches of the figure's words to Homo sapiens gene names (unchecked): HSPG2, ANXA2, PDGFB, MPL, TNF, FSTL3
